ADAMTS1 (ADAM metallopeptidase with thrombospondin type 1 motif, 1)
Signalling relations curated in SPIKE. Organism: Homo sapiens.

Upstream: HNF4A regulates (effect not stated) ADAMTS1 by transcription regulation [Grigo 2008, PMID 18163890]